MNXR144878: CDPdiacylglycerol:sn-glycerol-3-phosphate 3-phosphatidyltransferase reversible

Reaction: 50 CMP (MNXM1103302) + Phosphatidylglycerophosphate (MNXM740943) = 50 sn-glycerol 3-phosphate (MNXM66) + CDP-diacylglycerol (MNXM732256)
Not balanced or not checked.

The same reaction in each source database:
- ModelSEED rxn13815 (CDPdiacylglycerol:sn-glycerol-3-phosphate 3-phosphatidyltransferase reversible; CDGPTr_PA): Glycerol-3-phosphate + 0.02 CDP-diacylglycerol = CMP + H+ + 0.02 Phosphatidylglycerophosphate
